small nucleolar RNA SNR50
KEGG ortholog K14876
Symbol: SNR50

## Functional classification
  KEGG Orthology (KO) > Brite Hierarchies > Protein families: genetic information processing > Ribosome biogenesis
  KEGG Orthology (KO) > Brite Hierarchies > RNA family > Non-coding RNAs
  Ribosome biogenesis > Related small nucleolar RNAs > Box C/D snoRNAs > SnoRNAs act as guides for 2'-O-ribose methylation
  Non-coding RNAs > Small nucleolar RNA

## Genes in model organisms
  Saccharomyces cerevisiae (budding yeast): SNR50
  Arabidopsis thaliana (thale cress): AT3G08165, AT5G66567

## References
  Lowe TM and Eddy SR. A computational screen for methylation guide snoRNAs in yeast. Science 283:1168-71 (1999) doi:10.1126/science.283.5405.1168
  Aulds J et al. Global identification of new substrates for the yeast endoribonuclease, RNase mitochondrial RNA processing (MRP). J Biol Chem 287:37089-97 (2012) doi:10.1074/jbc.M112.389023
